A mathematical model

Compartments: C; EX; M

Species
- PIP2_M [M]: initial 5000
- K_C [C]: initial 100000
- Kv7_2_M [M]: initial 4
- Kv7_3_M [M]: initial 4
- Kv7_4_M [M]: initial 4
- Kv7_2_PIP2_M [M]: initial 0
- Kv7_3_PIP2_M [M]: initial 0
- Kv7_4_PIP2_M [M]: initial 0
- oxoM_EX [EX]: initial 1e-10
- activePLC_M [M]: initial 0
- K_EX [EX]: initial 0
- PI_M [M]: initial 200000
- inactivePLC_M [M]: initial 1
- OxoInit_EX [EX]: initial 1

Reactions
1. PLCactivation: inactivePLC_M [M] <=> activePLC_M [M]
   modifier: oxoM_EX [EX]
   rate = ((Kf * inactivePLC_M) - (Kr * activePLC_M))
   with Kf = (ninf / tau) s-1, Kr = ((1.0 / tau) - Kf) s-1, tau = 0.277778 s, ninf = ((t > 100.0) / (1.0 + (EC50PLC / oxoM_EX))) 1, EC50PLC = 1.6 uM
   in M
2. PLC: PIP2_M [M] => (nothing)
   modifier: activePLC_M [M] (raises the rate)
   rate = (PIP2_M * kPLC * activePLC_M)
   with kPLC = 0.4 um2.molecules-1.s-1
   in M
3. new4K: PI_M [M] <=> PIP2_M [M]
   rate = ((Kf * PI_M) - (Kr * PIP2_M))
   with Kf = speed4 s-1, Kr = (level4 * speed4) s-1, speed4 = 0.001 s-1, level4 = 40 1
   in M
4. OxoAppl: OxoInit_EX [EX] <=> oxoM_EX [EX]
   rate = ((Kf * OxoInit_EX) - (Kr * oxoM_EX))
   with Kf = (perfspeed * (t > 100.0) * (t < 200.0)) s-1, Kr = (perfspeed * (t > 200.0)) s-1, perfspeed = 1 s-1
   in EX
5. bind4: Kv7_4_M [M] + PIP2_M [M] <=> Kv7_4_PIP2_M [M]
   rate = (((Kf * Kv7_4_M) * PIP2_M) - (Kr * Kv7_4_PIP2_M))
   with Kf = 1 um2.s-1.molecules-1, Kr = (Kf * KD4) s-1, KD4 = 2500 molecules.um-2
   in M
6. bind2: Kv7_2_M [M] + PIP2_M [M] <=> Kv7_2_PIP2_M [M]
   rate = (((Kf * Kv7_2_M) * PIP2_M) - (Kr * Kv7_2_PIP2_M))
   with Kf = 1 um2.s-1.molecules-1, Kr = (Kf * KD2) s-1, KD2 = 500 molecules.um-2
   in M
7. bind3: Kv7_3_M [M] + PIP2_M [M] <=> Kv7_3_PIP2_M [M]
   rate = (((Kf * Kv7_3_M) * PIP2_M) - (Kr * Kv7_3_PIP2_M))
   with Kf = 1 um2.s-1.molecules-1, Kr = (Kf * KD_3) s-1, KD_3 = 75 molecules.um-2
   in M
8. I_Kv7_2_3: K_EX [EX] <=> K_C [C]
   modifiers: Kv7_2_PIP2_M [M] (raises the rate), Kv7_3_PIP2_M [M] (raises the rate)
   rate = ((Kv7_2_PIP2_M ^ 2.0) * (Kv7_3_PIP2_M ^ 2.0))
   in M
9. I_Kv7_4: K_EX [EX] <=> K_C [C]
   modifier: Kv7_4_PIP2_M [M] (raises the rate)
   rate = (Kv7_4_PIP2_M ^ 4.0)
   in M
10. I_Kv7_3: K_EX [EX] <=> K_C [C]
   modifier: Kv7_3_PIP2_M [M] (raises the rate)
   rate = (Kv7_3_PIP2_M ^ 4.0)
   in M

This is Hernandez Falkenburger Shapiro 2009 (Virtual Cell model, repository virtualcell/vcdb).



published in JGP 2009.
Model now has long Oxo-M application to simulate steady-state concentration-response curves.
To simulate transient Oxo-M application, modify parameters in reaction OxoAppl.
Main readout is I_Kv7_2_3 etc.